A compound

Properties
  Formula: C31H44N2O10. 2HCl
  Exact mass: 676.253
  Mol weight: 677.6103

The compound described above: Dilazep dihydrochloride
KEGG compound C12954

Cross-references
  CAS: 20153-98-4
  PubChem: 583343
  ChEBI: 31493
  NIKKAJI: J245.452A
